COX4I2: pathway-derived functional interactions
Reactome functional interaction network. Organism: Homo sapiens.

COX4I2 inhibits (-) and is acted on by [activation, inhibition] HIGD1C.
COX4I2 is acted on by [activation] HIGD1A, HIGD2A, RAB5IF.
COX4I2 is acted on by [catalysis, same complex, shared input] COA3.
COX4I2 is acted on by [catalysis] COA5, COQ10A, COQ10B, COX11, COX15, COX16, COX19, SCO1, SCO2.
COX4I2 is functionally linked, without direction, to [catalysis, inhibition] CYCS.
COX4I2 is functionally linked, without direction, to [same complex, same reaction, shared input] COX6A1, COX6A2, COX6B1, COX6B2, COX7A1, COX7A2, COX7A2L, COX7B, COX7C, COX8A, COX8C, MT-CO1, MT-CO2, MT-CO3, NDUFA4.
COX4I2 is functionally linked, without direction, to [same complex, same reaction] COX5A, COX5B, COX6C.
COX4I2 is functionally linked, without direction, to [same complex, shared input] CMC1, COA1, COX14, SMIM20, SURF1.
COX4I2 is functionally linked, without direction, to [same complex] TIMM21.
COX4I2 is functionally linked, without direction, to [same reaction] COX4I1, PET100, PET117, PNKD, TACO1, TMEM223.
COX4I2 is functionally linked, without direction, to [shared input] COX17.